Activation of Downstream Effectors

Organism: Drosophila melanogaster
Source: Reactome R-DME-450736

Spatzle (SPZ) dimer binding leads to Toll (TL) receptor homodimerisation and activation.
PMID: 17563758, 17574020

Parent pathway: Planar Cell Polarity pathway
Child pathways:
- JNK signalling
- Activation of RAC1:GTP by FZ:DSH complex
- RHO1 signalling

Genes (sub-pathways included) (31): Cka, DAAM, Jra, MYPT-75D, Mbs, Mlc-c, Pp1-87B, Rac1, Rho1, RhoGAPp190, RhoGDI, RhoGEF2, Rok, Vang, bsk, dgo, dsh, flw, frtz, fy, fz, hep, in, kay, msn, mwh, pk, puc, sqh, stan, zip